Automatic matches of the figure's words to Homo sapiens gene names (unchecked): KRT18, NTN4, RUNX2, CHGA, PLA2G4A, CD6

Caption: Plot of the biological network most significantly enriched by the list of genes differently expressed between animals subjected and not subjected to a feed restriction period: Carbohydrate Metabolism, Cardiovascular System Development and Function, Cellular Development. The shape of nodes indicates the functional classes of the gene products. The node color indicates the degree of expression: (red) up-regulated and (green) down-regulated in the RE group relative to the AL group
Paper: Role of AMPK signalling pathway during compensatory growth in pigs. Maria Ballester, et al. BMC Genomics. 2018;19:682. PMC6142327, Fig. 3
Pathway figure: Role of AMPK signalling pathway during compensatory growth in pigs.
